E3 ubiquitin ligase: Rnf182 (ring finger protein 182)
Species: Mus musculus
Database: UbiBrowser, known E3 ligase substrates
Description: E3 family: RING

Substrates (1):
- Atp6v0c (ATPase, H+ transporting, lysosomal V0 subunit C): PMID 22199232
